Candidate Homo sapiens genes, from OCR of the figure and alias matching: SLC2A4, INSR, PIK3R1, PIK3CA, IRS2, RAF1, PIK3CD, EIF4E, RHEB, MAPK4, MAPK8, MAP4K4, PDPK1, MINK1, MAPK12, SRF, VAMP2, SORBS1, EHD1, CBLC, RAPGEF1, PTPN11, SOCS3, PRKCA, LIPE, PFKL, PRKCQ, IKBKB, GYS1

Caption: The insulin signaling pathways were found to be significantly downregulated on the gene expression level using the program GenMAPP/MAPPFinder. Analysis criteria were set as described in the section. Underneath each section of the pathway, genes found to have an increased expression are depicted in red, and genes found to have a decreased expression are depicted in green. Figure adapted from GenMAPP.
Paper: Gene Expression in Skeletal Muscle Biopsies from People with Type 2 Diabetes and Relatives: Differential Regulation of Insulin Signaling Pathways. Jane Palsgaard, et al. PLoS One. 2009;4(8):e6575. PMC2719801, Figure 2
Pathway figure: Gene Expression in Skeletal Muscle Biopsies from People with Type 2 Diabetes and Relatives: Differential Regulation of Insulin Signaling Pathways
